A drug group

The drug group described above: Aluminium chlorohydrate
KEGG drug group DG00431

## Members
D02852  Aluminum chlorohydrate (USP)
D02856  Aluminum dichlorohydrate (USP)
D02863  Aluminum sesquichlorohydrate (USP)

## Comment
ATC code: D09AA08 M05BX02
